Organism: Escherichia coli K-12 MG1655
General function: bacterial-type flagellum-dependent cell motility

Gene Ontology
Function: bacterial-type flagellum assembly; bacterial-type flagellum hook; bacterial-type flagellum-dependent cell motility; extracellular region; structural molecule activity

Protein: Flagellar hook-associated protein 1 (flgK, b1082, UniProt P33235)